Target: ZNF572
Organism: Homo sapiens
Identifier: Q7Z3I7
Protein name: Zinc finger protein 572

Regulation collected from pathway and interaction resources:
- Binding partners, no direction known: CARD9 [HuRI, IntAct; PMID 25416956, 31515488]; CEP57L1 [HuRI, IntAct; PMID 32296183]; KIFC3 [HuRI, IntAct; PMID 32296183]; KRTAP10-8 [HuRI, IntAct; PMID 25416956, 32296183]; LZTS2 [HuRI, IntAct; PMID 25416956, 32296183]; TRIM54 [HuRI, IntAct; PMID 25416956, 32296183]; YJU2B [HuRI, IntAct; PMID 25416956, 32296183]

Intercellular roles and location: intracellular